clr3
Schizosaccharomyces pombe, Gene Ontology annotations (PomBase)

Regulator gene: SPBC800.03, class 2 histone deacetylase Clr3

Targets (3):
- hht1 (SPAC1834.04), histone H3 h3.1: target of histone H3K14 deacetylase activity, hydrolytic mechanism, mutant phenotype, PMID 11884604
- hht3 (SPBC1105.11c), histone H3 h3.3: target of histone H3K14 deacetylase activity, hydrolytic mechanism, mutant phenotype, PMID 11884604
- hht2 (SPBC8D2.04), histone H3 h3.2: target of histone H3K14 deacetylase activity, hydrolytic mechanism, mutant phenotype, PMID 11884604
